ctnnb1 (ZFIN:ZDB-GENE-980526-362)
Organism: Danio rerio
Type: Gene Ontology causal activity model

Annotated activities:
- ctnnb1 has cadherin binding [direct assay: PMID 10456847]
- ctnnb1 acts causally upstream of or within convergent extension [genetic interaction: PMID 22057270]
- ctnnb1 acts causally upstream of or within glomerular filtration [mutant phenotype: PMID 28539358]
- ctnnb1 acts causally upstream of or within ectoderm development [genetic interaction: PMID 16510506]
- ctnnb1 acts causally upstream of or within cell adhesion [curator inference: PMID 15494018]
- ctnnb1 acts causally upstream of or within embryonic axis specification [mutant phenotype: PMID 8562427]
- ctnnb1 acts causally upstream of or within liver development [genetic interaction: PMID 18585699]
- ctnnb1 acts causally upstream of or within dorsal/ventral pattern formation [genetic interaction: PMID 20452340]
- ctnnb1 acts causally upstream of or within determination of dorsal/ventral asymmetry [direct assay, mutant phenotype: PMID 12642489]
- ctnnb1 has protein binding; input ctnnb1; input nr5a2 [physical interaction: PMID 28642062]
- ctnnb1 has protein binding; input nup62l [physical interaction: PMID 25605329]
Other statements:
- ctnnb1 (located in adherens junction) [direct assay: PMID 10456847]
- ctnnb1 (located in adherens junction) [direct assay: PMID 15494018]
- ctnnb1 (located in adherens junction) [direct assay: PMID 15983403]
- ctnnb1 (located in cell cortex) [direct assay: PMID 10456847]
- ctnnb1 (located in intercalated disc) [direct assay: PMID 18682726]
- ctnnb1 (located in membrane) [direct assay: PMID 15703282]
- ctnnb1 (located in microvillus) [direct assay: PMID 10456847]
- ctnnb1 (located in not desmosome) [direct assay: PMID 10456847]
- ctnnb1 (located in nucleus) [direct assay: PMID 12642489]
- ctnnb1 (located in nucleus) [direct assay: PMID 12871708]
- ctnnb1 (located in nucleus) [direct assay: PMID 15494018]
- ctnnb1 (located in nucleus) [direct assay: PMID 23364330]
- ctnnb1 (located in zonula adherens) [direct assay: PMID 11591316]
- ctnnb1 (part of catenin complex) [direct assay: PMID 10456847]